Causal activity model. Organism: Mus musculus.

1. activity of Hmga1 [PMID 32341372]
   is causally upstream of or within B cell differentiation [PMID 32341372]

Gene products: Hmga1

Model: Hmga1 mouse PMID:32341372